OPCML: pathway-derived functional interactions
Reactome functional interaction network. Organism: Homo sapiens.

OPCML is acted on by [catalysis] GPLD1.